yndA->ynzB operon
Bacillus subtilis 168, SubtiWiki

Genes in order:
1. yndA (BSU_17720): unknown
2. ynzB (BSU_17740): potential D protein for the YndD-YndE-YndF germinant receptor

Sigma factor: sigE
